ANKRD2 (Homo sapiens): relations recorded in Comparative Toxicogenomics Database
This database curates links between chemicals and genes. Its gene-to-gene pairs are inferred by rule, often only because both genes are linked to the same chemical, so the cited papers may not show a direct effect.

ANKRD2 has its expression controlled by TGFB1 [PMID 30165855].
ANKRD2 is affected by 17beta-estradiol [PMID 30165855, 31614463]; Aflatoxin B2 alpha [PMID 30157460]; BKM120 [PMID 36139627]; Lactic Acid [PMID 30851411]; N-Nitrosopyrrolidine [PMID 32234424]; O-methyleugenol [PMID 32234424]; aflatoxin B1 [PMID 27153756, 32234424]; aldehyde [PMID 25014914]; all-trans-retinoic acid [PMID 23830798]; aristolochic acid A [PMID 33212167]; benzo[a]pyrene [PMID 27901495]; bisphenol A [PMID 31601247]; butanal [PMID 26079696]; cisplatin [PMID 27392435]; cyclosporin A [PMID 27989131]; doxorubicin [PMID 29803840]; formaldehyde [PMID 27664576]; ivermectin [PMID 32959892]; pentanal [PMID 26079696]; perfluorooctane-1-sulfonic acid [PMID 27153767]; propanal [PMID 26079696]; sotorasib [PMID 36139627]; sulforaphane [PMID 31838189]; tert-butyl hydroperoxide [PMID 15336504]; testosterone [PMID 21475673].
ANKRD2 is affected by testosterone enanthate [PMID 17440010]; trametinib [PMID 36139627]; valproic acid [PMID 29154799].